a ubiquinol (cpd43502) in ModelSEED biochemistry

Formed in:
- Succinate + a ubiquinone <=> Fumarate + a ubiquinol (rxn48854)
- H2O + Phenylacetyl-CoA + 2 a ubiquinone <=> phenylglyoxylyl-CoA + 2 a ubiquinol (rxn49007)
- D-Glucose + a ubiquinone <=> Gluconolactone + a ubiquinol (rxn49459)
- D-Fructose + a ubiquinone <=> 5-Dehydro-D-fructose + a ubiquinol (rxn49472)
- NADH + H+ + a ubiquinone <=> NAD + a ubiquinol (rxn49528)
- Reduced electron-transferring flavoprotein + a ubiquinone <=> H+ + oxidized [electron-transfer flavoprotein] + a ubiquinol (rxn49592)
- Ethanol + a ubiquinone <=> Acetaldehyde + a ubiquinol (rxn49773)
- H2O + Pyruvate + a ubiquinone <=> CO2 + Acetate + a ubiquinol (rxn49790)
- S-Dihydroorotate + a ubiquinone <=> Orotate + a ubiquinol (rxn49837)
- Glycerol-3-phosphate + a ubiquinone <=> Glycerone-phosphate + a ubiquinol (rxn49841)
- 2 H+ [inside] + H2 [inside] + a ubiquinone [inside] <=> 2 H+ [outside] + a ubiquinol [inside] (rxn49852)
- Formate + H+ + a ubiquinone <=> CO2 + a ubiquinol (rxn49855)
- NADH [inside] + 5 H+ [inside] + a ubiquinone [inside] <=> NAD [inside] + 4 H+ [outside] + a ubiquinol [inside] (rxn49857)
- H2O + D-Alanine + a ubiquinone <=> NH3 + Pyruvate + a ubiquinol (rxn49926)
- NADH [inside] + H+ [inside] + Na+ [inside] + a ubiquinone [inside] <=> NAD [inside] + Na+ [outside] + a ubiquinol [inside] (rxn50905)
- L-Proline + a ubiquinone <=> H+ + 1-Pyrroline-5-carboxylate + a ubiquinol (rxn51544)
- S-Adenosyl-L-methionine + a 3-demethylubiquinol <=> S-Adenosyl-homocysteine + H+ + a ubiquinol (rxn51905)
- H2O + Caffeine + a ubiquinone <=> 1,3,7-Trimethyluric acid + a ubiquinol (rxn52411)
- ProtoporphyrinogenIX + 3 a ubiquinone <=> Protoporphyrin + 3 a ubiquinol (rxn55566)
Consumed in:
- Nitrate + a ubiquinol <=> H2O + Nitrite + a ubiquinone (rxn49860)
- 2 H+ [inside] + Nitrate [inside] + a ubiquinol [inside] <=> H2O [inside] + 2 H+ [outside] + Nitrite [inside] + a ubiquinone [inside] (rxn49866)
- 2 H+ [outside] + Nitrite [outside] + 3 a ubiquinol [inside] <=> 2 H2O [outside] + NH3 [outside] + 3 a ubiquinone [inside] (rxn49868)
- 2 O2 + a ubiquinol <=> 2 H+ + 2 O2- + a ubiquinone (rxn49872)
- O2 [inside] + H+ [inside] + 2 a ubiquinol [inside] <=> 2 H2O [inside] + H+ [outside] + 2 a ubiquinone [inside] (rxn49939)
- O2 + 2 a ubiquinol <=> 2 H2O + 2 a ubiquinone (rxn49940)
- O2 [inside] + 4 H+ [inside] + 2 a ubiquinol [inside] <=> 2 H2O [inside] + 4 H+ [outside] + 2 a ubiquinone [inside] (rxn51195)
- a ubiquinol <=> 2 H+ + 2 e- + a ubiquinone (rxn53803)